PCDHGC3 (Homo sapiens): relations recorded in Comparative Toxicogenomics Database

PCDHGC3 is affected by 17beta-estradiol [PMID 17404688]; 8'-apo-beta,psi-caroten-8'-al [PMID 17034753]; Aflatoxin B2 alpha [PMID 30157460]; Butylparaben [PMID 17121429]; Delta(9)-tetrahydrocannabinol [PMID 29691375]; N(alpha)-methyl-L-tryptophan [PMID 31054353]; Selenium [PMID 19244175]; Vitamin E [PMID 19244175]; aflatoxin B1 [PMID 30157460]; amiodarone [PMID 19774075]; aristolochic acid A [PMID 33212167]; beta-carotene [PMID 17034753]; cadmium atom [PMID 35301059]; carmustine [PMID 15980968]; cisplatin [PMID 27392435]; cobalt dichloride [PMID 19376846]; coumestrol [PMID 19167446]; doxorubicin [PMID 29803840]; ethylparaben [PMID 37690743]; irinotecan [PMID 15956246]; lead(0) [PMID 28903495]; methotrexate [PMID 24449571]; methylparaben [PMID 17121429]; perfluorononanoic acid [PMID 32588087]; progesterone [PMID 17404688].
PCDHGC3 is affected by rotenone [PMID 29331484]; sodium arsenite [PMID 34032870]; valproic acid [PMID 29154799].